ATP + D-Ribose 5-phosphate = AMP + D-5-Phospho-ribosyl 1-diphosphate ( Purine nucleotides and Nucleosides metabolism )

Organism: Homo sapiens
Source: INOH (Pathway Commons 12)

Steps:

Reaction 1: Phosphorylation
Equation: ATP + D-Ribose 5-phosphate <=> AMP + D-5-Phospho-ribosyl 1-diphosphate
Compartment: cell
Catalyst: PRPS1L1 | PRPS2 | PRPS1
Where:
  D-5-Phospho-ribosyl 1-diphosphate = 5-O-phosphono-alpha-D-ribofuranosyl diphosphate

Genes (2): PRPS1L1, PRPS2
Rattus norvegicus genes: Prps1